Organism: Pseudomonas aeruginosa PAO1
Location: Cytoplasmic Membrane
General function: signal transduction, phosphorelay signal transduction system, pathogenesis, response to amino acid
Specific function: signal transducer activity, phosphorelay sensor kinase activity, protein binding, cyclic-guanylate-specific phosphodiesterase activity

Protein: DipA (dipA, PA5017)